ZDB-PUB-190902-4 enabled by map11 Drer
GO-CAM causal activity model. Organism: Danio rerio.

Activities:
1. activity of trappc14 [mutant phenotype: PMID 31467083]
   is causally upstream of or within, positive effect (+) cilium assembly [mutant phenotype: PMID 31467083]

Gene products: trappc14